Transforming growth factor-Beta- (TGF-Beta-) induced EndoMT
Endothelial-to-Mesenchymal Transition (EndoMT): Roles in Tumorigenesis, Metastatic Extravasation and Therapy Resistance. Valentin Platel, et al. J Oncol. 2019;2019:8361945. PMC6701373, F2

Transforming growth factor-β- (TGF-β-) induced EndoMT. Upon stimulation by TGF-β1, -2, or -3, type-2 TGF-β receptors phosphorylate ALK5 (type-1 TGF-B receptor) and associate into a heterotetrameric structure which induce Smad-2/3/4 complex formation and translocation to the nucleus. Stimulation by TGF-β1 or -3 induces a paracrine loop toward a TGF-β2 stimulation. Smad-7 acts as an inhibitor of Smad association and serves as a negative retro control. TGF-β signaling also induces phosphorylation of ERK 1/2 (extracellular signal-regulated kinases 1/2) and p38 MAPK (p38 mitogen-activated protein kinase). The BMP receptors can also trigger upon stimulation by the BMP ligand canonical Smad pathway and non-canonical ERK pathway. Inside the nucleus, all actors involved stimulate the activity of the transcription factor, mainly Snail, Slug, and Twist, thus initiating EndoMT by promoting transcription of mesenchymal markers and diminishing transcription of endothelial markers. TGF-β signaling crosstalk with several others pathways, including Notch which promotes ERK 1/2 activity and Akt2 isoform activity which will then inhibit GSK-3β. GSK-3β, ERK, PI3K, P38, and also CDK4 can phosphorylate Smad-2 and -3 on specific residues in its linker region (in red) promoting Smad signaling in a canonical-independent manner. However, it is worth to note that some studies report the inhibiting effect of linker region phosphorylation, and that the specific effects of this phosphorylation site seem to be cell-type dependent.

Possible Homo sapiens genes, matched automatically to the figure's text: SMAD7, SMAD2, SMAD3, AKT2, MTOR, SMAD4, CDK4
